propiconazole
Chrysemys picta, Comparative Toxicogenomics Database, MeSH C045950

Interactions in context:
- propiconazole inhibits the reaction [[6-fluorotestosterone co-treated with Norgestrel] binds to and results in increased activity of AR protein] (PMID 33049310)
- propiconazole binds to and results in increased activity of ESR1 protein (PMID 33049310)
- propiconazole binds to and results in increased activity of THRA protein (PMID 33049310)
